cumene hydroperoxide
organism not stated, Comparative Toxicogenomics Database, MeSH C007164

Interactions in context:
- [CYP3A4 protein mutant form co-treated with cumene hydroperoxide] results in increased chemical synthesis of 6 beta-hydroxytestosterone (PMID 16987939)
- [CYP3A4 protein mutant form co-treated with cumene hydroperoxide] results in increased metabolism of 7-benzyloxyquinoline (PMID 16987939)
- [CYP3A4 protein mutant form co-treated with cumene hydroperoxide] results in increased metabolism of NADP (PMID 16987939)
- [CYP3A4 protein mutant form co-treated with cumene hydroperoxide] results in increased metabolism of Testosterone (PMID 16987939)
- 9,11-linoleic acid inhibits the reaction [cumene hydroperoxide results in increased oxidation of and results in decreased activity of PON1] (PMID 12934671)
- cumene hydroperoxide results in increased oxidation of and results in decreased activity of PON1 (PMID 12934671)
- trans-10,cis-12-conjugated linoleic acid inhibits the reaction [cumene hydroperoxide results in increased oxidation of and results in decreased activity of PON1] (PMID 12934671)
